Inhibition, UROD
Key event 845, AOP-Wiki

Level of organisation: Molecular
Component: process catalytic activity (GO:0003824), object uroporphyrinogen decarboxylase (PR:000017134), action decreased
Upstream events: Oxidation, Uroporphyrinogen
Downstream events: Accumulation, Highly carboxylated porphyrins
Taxa (evidence): mouse (high), rat (high), chicken (high), Japanese quail (high)
Life stages: All life stages, Adult (high)
Sex: Unspecific (high)

Part of:
- Aryl hydrocarbon receptor activation leading to uroporphyria (AOP 131, as key event)

How it works:
Figure 1: Disruption of the normal heme biosynthesis pathway by uroporphyrinogen decarboxylase (UROD) inhibition. Formation of the inhibitor (suggested as being uroporphomethene) is thought to require the action of the phase I metabolizing enzyme, CYP1A2. Synergistic induction of ALA synthase 1 and increases in oxidative stress (reactive oxygen species (ROS)), caused by alcohol, estrogens and xenobiotics, potentiate the accumulation of porphyrins and therefore the porphyric phenotype. (Modified from Caballes (2012) Liver Int. 32 (6), 880-893.)
Uroporphyrinogen decarboxylase (UROD) is the fifth enzyme in the heme biosynthesis pathway and catalyzes the step-wise conversion of uroporphyrinogen to coproporphyrinogen. Each of the four acetic acid substituents is decarboxylated in sequence with the consequent formation of hepta-, hexa-, and pentacarboxylic porphyrinogens as intermediates[1]. Impairment of this enzyme, either due to heterozygous mutations in the UROD gene or chemical inhibition of the UROD protein, leads to accumulation of uroporphyrins (and other highly carboxylated porphyrins)[2], which are normally only present in trace amounts.

How it is measured or detected:
Methods that have been previously reviewed and approved by a recognized authority should be included in the Overview section above. All other methods, including those well established in the published literature, should be described here. Consider the following criteria when describing each method: 1. Is the assay fit for purpose? 2. Is the assay directly or indirectly (i.e. a surrogate) related to a key event relevant to the final adverse effect in question? 3. Is the assay repeatable? 4. Is the assay reproducible?
Due to the high instability of porphyrinogens, they must be synthesized as an integral part of the enzyme assay for use as a substrate. Uroporphyrinogen can either be generated by enzymatic synthesis or chemical reduction[7]. The former makes use of bacterial porphobilinogen deaminase to prepare the porphyrinogen substrate and the latter often utilizes sodium amalgam or sodium borohydride under an inert gas. Chemical reduction however often involves large quantities of mercury or extremely alkaline conditions and requires significant purification before the enzyme assay can be performed. Bergonia and colleagues[8] suggest palladium on carbon (Pd/C) to be the most efficient and environmentally friendly chemical preparation of porphyrinogens as Pd/C is more stable than sodium amalgam and can easily be removed by filtration, eliminating the need for laborious purification.
Once uroporphyrinogen is synthesized it is co-incubated with UROD under standardized conditions. The reaction is then stopped, reaction products and un-metabolized substrate are esterified, and the porphyrin esters are separated and quantified using high performance liquid chromatography[7]. This enzyme assay classically utilizes milliliter quantities but has been modified to a microassay, minimizing cost and enhancing sensitivity[9].
Another method based on reverse-phase HPLC was developed[15]. This assay system uses either uroporphyrinogen III or pentacarboxyporphyrinogen I as substrate and liver homogenate in sucrose treated with a suspension of cellulose phosphate as enzyme source.

Taxonomic applicability:
UROD inhibition has been measured in mouse[10] rat[11] and human liver[1], Japanese quail kidney[12] and chicken erythrocytes[13] and hepatocytes[14].

References:
- ↑ Elder, G. H., and Roberts, A. G. (1995). Uroporphyrinogen decarboxylase. J Bioenerg. Biomembr. 27 (2), 207-214.
- ↑ Frank, J., and Poblete-Gutierrez, P. (2010). Porphyria cutanea tarda--when skin meets liver. Best. Pract. Res. Clin Gastroenterol. 24 (5), 735-745.
- ↑ Smith, A. G., and Elder, G. H. (2010). Complex gene-chemical interactions: hepatic uroporphyria as a paradigm. Chem. Res. Toxicol. 23 (4), 712-723.
- ↑ Phillips, J. D., Bergonia, H. A., Reilly, C. A., Franklin, M. R., and Kushner, J. P. (2007). A porphomethene inhibitor of uroporphyrinogen decarboxylase causes porphyria cutanea tarda. Proc. Natl. Acad. Sci. U. S. A 104 (12), 5079-5084.
- ↑ Danton, M., and Lim, C. K. (2007). Porphomethene inhibitor of uroporphyrinogen decarboxylase: analysis by high-performance liquid chromatography/electrospray ionization tandem mass spectrometry. Biomed. Chromatogr. 21 (7), 661-663
- ↑ Caballes F.R., Sendi, H., and Bonkovsky, H. L. (2012). Hepatitis C, porphyria cutanea tarda and liver iron: an update. Liver Int. 32 (6), 880-893.
- ↑ 7.0 7.1 Phillips, J. D., and Kushner, J. P. (2001). Measurement of uroporphyrinogen decarboxylase activity. Curr. Protoc. Toxicol. Chapter 8, Unit.
- ↑ Bergonia, H. A., Phillips, J. D., and Kushner, J. P. (2009). Reduction of porphyrins to porphyrinogens with palladium on carbon. Anal. Biochem. 384 (1), 74-78.
- ↑ Jones, M. A., Thientanavanich, P., Anderson, M. D., and Lash, T. D. (2003). Comparison of two assay methods for activities of uroporphyrinogen decarboxylase and coproporphyrinogen oxidase. J Biochem. Biophys. Methods 55 (3), 241-249.
- Smith, A. G., Francis, J. E., Kay, S. J., and Greig, J. B. (1981) Hepatic toxicity and uroporphyrinogen decarboxylase activity following a single dose of 2,3,7,8-tetrachlorodibenzo-p-dioxin to mice. Biochem. Pharmacol. 30 (20), 2825-2830.
- Rios de Molina, M.D., Wainstok de Calmanovici, R., San Martin de Viale, L.C. (1980) Investigations of the presence of porphyrinogen carboxy-lase inhibitor in the liver of rats intoxicated with hexachlorobenzene. Int. J. Biochem. 12, 1027-32.
- Miranda, C.L., Henderson, M.C., Wang, J.-L, Nakaue, H.S., and Buhler, D.R. (1992) Comparative effects of the polychlorinated biphenyl mixture, Aroclor 1242, on porphyrin and xenobiotic metabolism in kidney of Japanese quial and rat. Comp. Biochem. Physiol. 103C(1), 149-52.
- Kawanishi, S., Seki, Y., and Sano, S. (1983) Uroporphyrinogen decarboxilase: Purification, properties, and inhibition by polychlorinated biphenyl isomers. J. Biol. Chem. 258(7), 4285-92.
- Lambrecht, R. W., Sinclair, P. R., Bement, W. J., Sinclair, J. F., Carpenter, H. M., Buhler, D. R., Urquhart, A. J., and Elder, G. H. (1988). Hepatic uroporphyrin accumulation and uroporphyrinogen decarboxylase activity in cultured chick-embryo hepatocytes and in Japanese quail (Coturnix coturnix japonica) and mice treated with polyhalogenated aromatic compounds. Biochem. J. 253(1), 131-138.
- Francis, J. E., & Smith, A. G. (1984). Assay of mouse liver uroporphyrinogen decarboxylase by reverse-phase high-performance liquid chromatography. Analytical biochemistry, 138(2), 404-410.